Curated chemical-gene interactions, Comparative Toxicogenomics Database
Organism: Mus musculus

The compound results in decreased activity of protein:
- Mat1a, Mat2a (PMID 8373829)

Interactions in context:
- MAT1A protein results in increased metabolism of the compound (PMID 8373829)
- MAT2A protein results in increased metabolism of the compound (PMID 8373829)

Compound: 2-amino-4-methylthio-3-butenoic acid (MeSH C083253)
